Electromagnetic Field as a Treatment for Cerebral Ischemic Stroke
Electromagnetic Field as a Treatment for Cerebral Ischemic Stroke. Amanda Moya Gómez, et al. Front Mol Biosci. 2021;8:742596. PMC8453690, F2

Intracellular signal transduction cascades activated by pulsed electromagnetic field (PEMF) and sinusoidal electromagnetic field (SEMF) in ischemic stroke. PEMF increases activation of p38 kinase cascade, followed by HSP70, CREB, BDNF recruitment leading to an increase of antiapoptotic Bcl-2 family and decrease in apoptotic Bad. PEMF also stimulates BDNF/TrkB/Akt pathway, thus increasing phospho-Bad that cannot bind to Bcl-xL and decreasing Bax, Bad, and Cas3. PEMF decreases MMP9, HIF-1α, ROS, and proinflammatory interleukins and upregulates anti-inflammatory IL-11 and IL-10. PEMF-induced downregulation of TNF-α and IL-1β is possibly mediated by JNK1/2. The molecular mechanisms of SEMF have been less studied. PEMF also exerts regulation on endocannabinoid system (AEA, 2-AG, MAGL, DAGL, NAPE-PLD, FAAH) with ERK signaling as an essential downstream mechanism. SEMF decreases superoxide (O2−), intracellular Ca2+, ROS, NO, and LP level, while it increases SOD and NO levels. Results have been assessed in t, brain tissue; n, neuron-like; m, microglia; a, astrocytes; and e, endothelial cells. * indicates only EMF stimulation without stroke. BDNF: brain-derived neurotrophic factor; CREB: cAMP response element-binding protein; HSP70: heat-shock proteins of 70; Akt: protein kinase B; TrkB: tropomyosin-related kinase B; ROS: reactive oxygen species; HIF-1: hypoxia-induced factor 1; Cas3: Caspase-3; MMP9: matrix metalloproteinase 9; IL: interleukin; TNF-α: tumor necrosis factor α; JNK1/2: c-Jun-N terminal kinase; SOD: superoxide dismutase; NO: nitric oxide; LP: lipid peroxidation; VEGF: vascular endothelial grow factor; AEA: N-arachidonylethanolamide; 2-AG: 2-arachidonoylglycerol; DAGL: diacylglycerol lipase; MAGL: monoacylglycerol lipase; NAPE-PLD: N-acyl phosphatidylethanolamine phospholipase; FAAH: fatty acid amide hydrolase. Figure was created using Servier Medical Art (smart.servier.com).

Possible Homo sapiens genes, matched automatically to the figure's text: BDNF, BAX, BAD, MMP9, TNF
Possible Mus musculus genes, matched automatically to the figure's text: Hif1a, Bdnf, Bax, Bad, Mmp9, tm, Tnf
